MOB1A (MOB1, Mps One Binder kinase activator-like 1B (yeast))
Signalling relations curated in SPIKE. Organism: Homo sapiens.

- Interacts with: NUP98 (Y2H) [PMID 17145710, 17353931]; TRIP6 (Y2H) [PMID 17145710, 17353931]; TRAF6 (Y2H) [PMID 17145710, 17353931]; CCDC85B (Y2H) [PMID 16189514]; EIPR1 (Y2H) [PMID 17145710, 17353931]; MPG (Y2H) [PMID 17145710, 17353931]; SGK1 (Y2H) [PMID 17145710, 17353931]; CDC42 (Y2H) [PMID 17145710]; HDAC3 (Y2H) [PMID 17145710]; DEGS1 (Y2H) [PMID 17145710, 17353931]; S100A8 (IP) [PMID 17353931]; ADARB1 (IP) [PMID 17353931]; PSPH (Y2H) [PMID 17145710]; STK38L (Y2H) [PMID 15197186, 17145710, 17353931]; STK38 (Y2H) [PMID 15197186, 17145710]